DAS2 (SGD:S000002427)
Organism: Saccharomyces cerevisiae S288C
Type: Gene Ontology causal activity model

Annotated activities:
- DAS2 has no recorded molecular function [no data found: GO_REF:0000015]
- DAS2 has no recorded biological process [no data found: GO_REF:0000015]
Other statements:
- DAS2 (located in cytoplasm) [high throughput direct assay: PMID 14562095]
- DAS2 (located in nucleus) [high throughput direct assay: PMID 14562095]